# SNRNP70 (small nuclear ribonucleoprotein U1 subunit 70)

Organism: Homo sapiens
Source: PhosphoSitePlus regulatory sites

Modified sites with a known effect (2):
- S140 phosphorylation: HMVYSKRsGKPRGYA | domain RRM_1 | function: molecular association, regulation; intracellular localization | process: apoptosis, induced; cell growth, altered | protein binding: HLA-DQB1 (induced) | note: present in apoptotic bodies; Phosphorylated peptide S140-P induced CD4+ Tcell proliferation and IL-2 secretion in MLR/lpr mice. | PMID 12548559; 18202700
- S226 phosphorylation: YDERPGPsPLPHRDR | function: molecular association, regulation; intracellular localization; protein conformation | process: RNA splicing, induced | protein binding: SF2 (induced); snRNP A (induced); snRNP B1 (induced); snRNP C (induced); SMN (induced) | PMID 33811140

Protein type: RNA splicing; RNA-binding; Spliceosome
UniProt: P08621
